Pathway figure: Microarray summary of proteasome subunits induced in mouse liver by D3T
Paper: Antioxidants Enhance Mammalian Proteasome Expression through the Keap1-Nrf2 Signaling Pathway. Mi-Kyoung Kwak, et al. Mol Cell Biol. 2003 Dec;23(23):8786-8794. PMC262680, F1

Caption: Microarray summary of proteasome subunits induced in mouse liver by D3T. (A) Proteasomes degrade oxidatively damaged proteins as well as ubiquitin-marked proteins. (B) Subunit components of the 19S and 20S proteasomes. Subunits in boldface italics are genes elevated by D3T in livers of wild-type, but not nrf2-disrupted, mice. Subunits in boldface only are genes induced by D3T in both genotypes.
